Organism: Escherichia coli (strain 55989 / EAEC)

Sub-pathway: L-tryptophan from chorismate
Step 5 of 5: Tryptophan synthase alpha chain, gene trpA (EC55989_1418), UniProt B7L492, EC 4.2.1.20
  (1S,2R)-1-C-(indol-3-yl)glycerol 3-phosphate + L-serine = D-glyceraldehyde 3-phosphate + L-tryptophan + H2O [RHEA:10532]
  Evidence for the pathway: by sequence model
Step 5 of 5: Tryptophan synthase beta chain, gene trpB (EC55989_1419), UniProt B7L493, EC 4.2.1.20
  (1S,2R)-1-C-(indol-3-yl)glycerol 3-phosphate + L-serine = D-glyceraldehyde 3-phosphate + L-tryptophan + H2O [RHEA:10532]
  Cofactors: pyridoxal 5'-phosphate
  Evidence for the pathway: by sequence model

Pathway: L-tryptophan biosynthesis (amino-acid biosynthesis) in Escherichia coli (strain 55989 / EAEC).
